N-(heptanoyl)-L-phenylalanine + O2 = (2E)-N-(heptanoyl)-2-dehydrophenylalanine + H2O2
Rhea reaction RHEA:88487

Left side:
- N-(heptanoyl)-L-phenylalanine [N-(heptanoyl)-L-phenylalanine(1-)]: CHEBI:747642; formula C16H22NO3, charge -1
- O2 [dioxygen]: CHEBI:15379; formula O2, charge 0; SMILES O=O
Right side:
- (2E)-N-(heptanoyl)-2-dehydrophenylalanine [(2E)-N-(heptanoyl)-2-dehydrophenylalanine(1-)]: CHEBI:747715; formula C16H20NO3, charge -1
- H2O2 [hydrogen peroxide]: CHEBI:16240; formula H2O2, charge 0; SMILES OO
Status: approved, chemically balanced.
Specific form of: an N-acyl-L-phenylalanine + O2 = a (2E)-N-acyl-2-dehydrophenylalanine + H2O2 (RHEA:88251)

Literature: PMID:34099916
